Reaction: L-dehydroascorbic acid + 10-hydroxy-E4-neuroprostane + H2O = 10-hydroperoxy-H4-neuroprostane + H(+) + L-ascorbate
Mass and charge balanced.
Compounds:
- L-dehydroascorbic acid (MNXM1108062; chebi:27956), C6H6O6, charge 0, SMILES O=C1O[C@H]([C@@H](O)CO)C(=O)C1=O
- 10-hydroxy-E4-neuroprostane (MNXM727333; biggM:CE6458), C22H31O5, charge -1, SMILES CCC=CC[C@H]1C(O)CC(=O)[C@H]1C=C[C@@H](O)C/C=C\C/C=C\CCC(=O)[O-]
- H2O (WATER; mnx:WATER), H2O, charge 0, SMILES [H]O[H]
- 10-hydroperoxy-H4-neuroprostane (MNXM163636; biggM:CE6447), C22H31O6, charge -1, SMILES CCC=CC[C@H]1C2CC(OO2)[C@H]1/C=C/[C@H](C/C=C\C/C=C\CCC(=O)[O-])OO
- H(+) (MNXM1; mnx:PROTON), H, charge 1, SMILES [H+]
- L-ascorbate (MNXM727871; chebi:38290), C6H7O6, charge -1, SMILES O=C1O[C@H]([C@@H](O)CO)C([O-])=C1O

The same reaction in each source database:
- BiGG: H2O H2O + Dehydroascorbate + 10-hydroxy-E4-neuroprostane = L-Ascorbate + 10-hydroperoxy-H4-neuroprostane

Names: RE2870

Source identifiers: BiGG RE2870C
MetaNetX MNXR151738
